K-ras transcription regulation roadmap
Non-Small-Cell Lung Cancer Signaling Pathways, Metabolism, and PD-1/PD-L1 Antibodies. Mariacarmela Santarpia, et al. Cancers (Basel). 2020 Jun;12(6):1475. PMC7352732, F4

K-ras transcription regulation roadmap. Mutant K-ras signaling induces increased production of reactive oxygen species (ROS) that is counterbalanced by thioredoxin (TRX) and glutathione (GSH) synthesis. GSH leads to the formation of the lipid peroxide-detoxifying enzyme glutathione peroxidase 4 (GPX4). Targeting cystine input with an antiporter xCT (SLC7A11) inhibitor, imidazole ketone erastin (IKE), or cotreatment with an inhibitor of GSH synthesis, buthionine sulfoximine (BSO), induces lipid oxidation reducing cell viability. Coenzyme A (CoA) is produced also by cysteine via the pantothenate (Pant) pathway. CoA and its derivative coenzyme Q10 (CoQ10) cooperate by inhibiting accumulation of lipid ROS (ferroptosis). In vitro cyst(e)inase treatment reduces cell viability in multiple tumor models. Co-mutations and/or loss of LKB1 and loss of salt-inducible kinase 1 and 3 (SIK1/3) activate CRTC2 that, with CREB, could signal via ID1 to RIPK3-MLKL (see also ). CREB is activatable by adenosine A1 receptor (ADORA1) and ADRB2. It is possible that loss of LKB1 with inactivation of AMP-activated protein kinase (AMPK) can downregulate Period (Per), a circadian gene, that is also down regulated when the histone methyltransferase KMT2D is diminished (by mutations occurring often in lung cancer. Loss of KMT2D and Per lead to increased expression of numerous glycolytic genes (ENO1, PGK1, LDHA1, GAPDH and others). Co-treatment up-regulation of genes is involved in the glycolysis pathway. Also, when LKB1 is impaired, pleomorphic adenoma gene 1 (PLAG1) increases glutamate dehydrogenase 1 (GDH1), which leads to increased calcium calmodulin-dependent protein kinase kinase (CamKK2) with AMPK T172 phosphorylation impinging on mTOR and CPS1 (see the text). Aspirin can restore AMPK function. KEAP mutations or loss of function are closely related to NRF2 overproduction. PALB2 is a negative regulator of KEAP function. Docetaxel was associated with better progression free survival, overall survival and response rate in metastatic NSCLC patients with high PALB2 mRNA (see text). De-glycation of NRF2 by fructosamine-3-kinase (FN3K) is pivotal for NRF2 function. Brusatol is a NRF2 inhibitor. BTC and CNC homology 1 (BACH1) is induced by alterations in the KEAP- NRF2 axis. BACH1, a heme-binding transcription factor, negatively regulates transcription of electron transport chain (ETC) genes. Combination of hemin (we posit that also dihidroartemisin (DHA)) with metformin is effective in cancer cell lines. The homeobox protein HOXC10 is overexpressed in 51% of K-ras mutant NSCLC); BET plus MEK inhibitors suppress pre-replication, triggering stalled replication and DNA damage. Proviso: The figure construction is based on robust findings, some of them recently described, and thereby cited in the legend. Since there are multiple biological routes involved, the pretension of the figure is to provide a glimpse at the approximate actual knowledge that could serve for developing biomarkers and customizing therapy in K-ras mutant patients.

Candidate Homo sapiens genes, from OCR of the figure and alias matching: PLAG1, ATF4, SIK1, SIK3, RNU11, RNU1-1, CAMKK2, ENO1, PGK1, GAPDH, LDHA, GPX4, CRTC2, MTOR, ATF3, CPS1, HOXC10, KEAP1, PALB2, BACH1, ADORA1, ADRB2, SLC7A11, SLC3A2
